Target: RNF6
Organism: Homo sapiens
Identifier: Q9Y252
Protein name: E3 ubiquitin-protein ligase RNF6

Regulation collected from pathway and interaction resources:
BIRC6+RPS27A complex activates RNF6 [SIGNOR; PMID 34199813]
BIRC6+UBA52 complex activates RNF6 [SIGNOR; PMID 34199813]
BIRC6+UBB complex activates RNF6 [SIGNOR; PMID 34199813]
BIRC6+UBC complex activates RNF6 [SIGNOR; PMID 34199813]
RPS27A+UBE2A complex activates RNF6 [SIGNOR; PMID 34199813]
RPS27A+UBE2B complex activates RNF6 [SIGNOR; PMID 34199813]
RPS27A+UBE2C complex activates RNF6 [SIGNOR; PMID 34199813]
RPS27A+UBE2D1 complex activates RNF6 [SIGNOR; PMID 34199813]
RPS27A+UBE2D2 complex activates RNF6 [SIGNOR; PMID 34199813]
RPS27A+UBE2D3 complex activates RNF6 [SIGNOR; PMID 34199813]
RPS27A+UBE2D4 complex activates RNF6 [SIGNOR; PMID 34199813]
RPS27A+UBE2E1 complex activates RNF6 [SIGNOR; PMID 34199813]
RPS27A+UBE2E2 complex activates RNF6 [SIGNOR; PMID 34199813]
RPS27A+UBE2E3 complex activates RNF6 [SIGNOR; PMID 34199813]
RPS27A+UBE2G1 complex activates RNF6 [SIGNOR; PMID 34199813]
RPS27A+UBE2G2 complex activates RNF6 [SIGNOR; PMID 34199813]
RPS27A+UBE2H complex activates RNF6 [SIGNOR; PMID 34199813]
RPS27A+UBE2I complex activates RNF6 [SIGNOR; PMID 34199813]
RPS27A+UBE2J1 complex activates RNF6 [SIGNOR; PMID 34199813]
RPS27A+UBE2J2 complex activates RNF6 [SIGNOR; PMID 34199813]
RPS27A+UBE2K complex activates RNF6 [SIGNOR; PMID 34199813]
RPS27A+UBE2L3 complex activates RNF6 [SIGNOR; PMID 34199813]
RPS27A+UBE2L5 complex activates RNF6 [SIGNOR; PMID 34199813]
RPS27A+UBE2L6 complex activates RNF6 [SIGNOR; PMID 34199813]
RPS27A+UBE2M complex activates RNF6 [SIGNOR; PMID 34199813]
RPS27A+UBE2N complex activates RNF6 [SIGNOR; PMID 34199813]
RPS27A+UBE2NL complex activates RNF6 [SIGNOR; PMID 34199813]
RPS27A+UBE2Q1 complex activates RNF6 [SIGNOR; PMID 34199813]
RPS27A+UBE2Q2 complex activates RNF6 [SIGNOR; PMID 34199813]
RPS27A+UBE2R2 complex activates RNF6 [SIGNOR; PMID 34199813]
RPS27A+UBE2S complex activates RNF6 [SIGNOR; PMID 34199813]
RPS27A+UBE2T complex activates RNF6 [SIGNOR; PMID 34199813]
RPS27A+UBE2U complex activates RNF6 [SIGNOR; PMID 34199813]
RPS27A+UBE2V1 complex activates RNF6 [SIGNOR; PMID 34199813]
RPS27A+UBE2V2 complex activates RNF6 [SIGNOR; PMID 34199813]
RPS27A+UBE2W complex activates RNF6 [SIGNOR; PMID 34199813]
RPS27A+UBE2Z complex activates RNF6 [SIGNOR; PMID 34199813]
UBA52+UBE2A complex activates RNF6 [SIGNOR; PMID 34199813]
UBA52+UBE2B complex activates RNF6 [SIGNOR; PMID 34199813]
UBA52+UBE2C complex activates RNF6 [SIGNOR; PMID 34199813]
UBA52+UBE2D1 complex activates RNF6 [SIGNOR; PMID 34199813]
UBA52+UBE2D2 complex activates RNF6 [SIGNOR; PMID 34199813]
UBA52+UBE2D3 complex activates RNF6 [SIGNOR; PMID 34199813]
UBA52+UBE2D4 complex activates RNF6 [SIGNOR; PMID 34199813]
UBA52+UBE2E1 complex activates RNF6 [SIGNOR; PMID 34199813]
UBA52+UBE2E2 complex activates RNF6 [SIGNOR; PMID 34199813]
UBA52+UBE2E3 complex activates RNF6 [SIGNOR; PMID 34199813]
UBA52+UBE2G1 complex activates RNF6 [SIGNOR; PMID 34199813]
UBA52+UBE2G2 complex activates RNF6 [SIGNOR; PMID 34199813]
UBA52+UBE2H complex activates RNF6 [SIGNOR; PMID 34199813]
UBA52+UBE2I complex activates RNF6 [SIGNOR; PMID 34199813]
UBA52+UBE2J1 complex activates RNF6 [SIGNOR; PMID 34199813]
UBA52+UBE2J2 complex activates RNF6 [SIGNOR; PMID 34199813]
UBA52+UBE2K complex activates RNF6 [SIGNOR; PMID 34199813]
UBA52+UBE2L3 complex activates RNF6 [SIGNOR; PMID 34199813]
UBA52+UBE2L5 complex activates RNF6 [SIGNOR; PMID 34199813]
UBA52+UBE2L6 complex activates RNF6 [SIGNOR; PMID 34199813]
UBA52+UBE2M complex activates RNF6 [SIGNOR; PMID 34199813]
UBA52+UBE2N complex activates RNF6 [SIGNOR; PMID 34199813]
UBA52+UBE2NL complex activates RNF6 [SIGNOR; PMID 34199813]
UBA52+UBE2Q1 complex activates RNF6 [SIGNOR; PMID 34199813]
UBA52+UBE2Q2 complex activates RNF6 [SIGNOR; PMID 34199813]
UBA52+UBE2R2 complex activates RNF6 [SIGNOR; PMID 34199813]
UBA52+UBE2S complex activates RNF6 [SIGNOR; PMID 34199813]
UBA52+UBE2T complex activates RNF6 [SIGNOR; PMID 34199813]
UBA52+UBE2U complex activates RNF6 [SIGNOR; PMID 34199813]
UBA52+UBE2V1 complex activates RNF6 [SIGNOR; PMID 34199813]
UBA52+UBE2V2 complex activates RNF6 [SIGNOR; PMID 34199813]
UBA52+UBE2W complex activates RNF6 [SIGNOR; PMID 34199813]
UBA52+UBE2Z complex activates RNF6 [SIGNOR; PMID 34199813]
UBB+UBE2A complex activates RNF6 [SIGNOR; PMID 34199813]
UBB+UBE2B complex activates RNF6 [SIGNOR; PMID 34199813]
UBB+UBE2C complex activates RNF6 [SIGNOR; PMID 34199813]
UBB+UBE2D1 complex activates RNF6 [SIGNOR; PMID 34199813]
UBB+UBE2D2 complex activates RNF6 [SIGNOR; PMID 34199813]
UBB+UBE2D3 complex activates RNF6 [SIGNOR; PMID 34199813]
UBB+UBE2D4 complex activates RNF6 [SIGNOR; PMID 34199813]
UBB+UBE2E1 complex activates RNF6 [SIGNOR; PMID 34199813]
UBB+UBE2E2 complex activates RNF6 [SIGNOR; PMID 34199813]
UBB+UBE2E3 complex activates RNF6 [SIGNOR; PMID 34199813]
UBB+UBE2G1 complex activates RNF6 [SIGNOR; PMID 34199813]
UBB+UBE2G2 complex activates RNF6 [SIGNOR; PMID 34199813]
UBB+UBE2H complex activates RNF6 [SIGNOR; PMID 34199813]
UBB+UBE2I complex activates RNF6 [SIGNOR; PMID 34199813]
UBB+UBE2J1 complex activates RNF6 [SIGNOR; PMID 34199813]
UBB+UBE2J2 complex activates RNF6 [SIGNOR; PMID 34199813]
UBB+UBE2K complex activates RNF6 [SIGNOR; PMID 34199813]
UBB+UBE2L3 complex activates RNF6 [SIGNOR; PMID 34199813]
UBB+UBE2L5 complex activates RNF6 [SIGNOR; PMID 34199813]
UBB+UBE2L6 complex activates RNF6 [SIGNOR; PMID 34199813]
UBB+UBE2M complex activates RNF6 [SIGNOR; PMID 34199813]
UBB+UBE2N complex activates RNF6 [SIGNOR; PMID 34199813]
UBB+UBE2NL complex activates RNF6 [SIGNOR; PMID 34199813]
UBB+UBE2Q1 complex activates RNF6 [SIGNOR; PMID 34199813]
UBB+UBE2Q2 complex activates RNF6 [SIGNOR; PMID 34199813]
UBB+UBE2R2 complex activates RNF6 [SIGNOR; PMID 34199813]
UBB+UBE2S complex activates RNF6 [SIGNOR; PMID 34199813]
UBB+UBE2T complex activates RNF6 [SIGNOR; PMID 34199813]
UBB+UBE2U complex activates RNF6 [SIGNOR; PMID 34199813]
UBB+UBE2V1 complex activates RNF6 [SIGNOR; PMID 34199813]
UBB+UBE2V2 complex activates RNF6 [SIGNOR; PMID 34199813]
UBB+UBE2W complex activates RNF6 [SIGNOR; PMID 34199813]
UBB+UBE2Z complex activates RNF6 [SIGNOR; PMID 34199813]
UBC+UBE2A complex activates RNF6 [SIGNOR; PMID 34199813]
UBC+UBE2B complex activates RNF6 [SIGNOR; PMID 34199813]
UBC+UBE2C complex activates RNF6 [SIGNOR; PMID 34199813]
UBC+UBE2D1 complex activates RNF6 [SIGNOR; PMID 34199813]
UBC+UBE2D2 complex activates RNF6 [SIGNOR; PMID 34199813]
UBC+UBE2D3 complex activates RNF6 [SIGNOR; PMID 34199813]
UBC+UBE2D4 complex activates RNF6 [SIGNOR; PMID 34199813]
UBC+UBE2E1 complex activates RNF6 [SIGNOR; PMID 34199813]
UBC+UBE2E2 complex activates RNF6 [SIGNOR; PMID 34199813]
UBC+UBE2E3 complex activates RNF6 [SIGNOR; PMID 34199813]
UBC+UBE2G1 complex activates RNF6 [SIGNOR; PMID 34199813]
UBC+UBE2G2 complex activates RNF6 [SIGNOR; PMID 34199813]
UBC+UBE2H complex activates RNF6 [SIGNOR; PMID 34199813]
UBC+UBE2I complex activates RNF6 [SIGNOR; PMID 34199813]
UBC+UBE2J1 complex activates RNF6 [SIGNOR; PMID 34199813]
UBC+UBE2J2 complex activates RNF6 [SIGNOR; PMID 34199813]
UBC+UBE2K complex activates RNF6 [SIGNOR; PMID 34199813]
UBC+UBE2L3 complex activates RNF6 [SIGNOR; PMID 34199813]
UBC+UBE2L5 complex activates RNF6 [SIGNOR; PMID 34199813]
UBC+UBE2L6 complex activates RNF6 [SIGNOR; PMID 34199813]
UBC+UBE2M complex activates RNF6 [SIGNOR; PMID 34199813]
UBC+UBE2N complex activates RNF6 [SIGNOR; PMID 34199813]
UBC+UBE2NL complex activates RNF6 [SIGNOR; PMID 34199813]
UBC+UBE2Q1 complex activates RNF6 [SIGNOR; PMID 34199813]
UBC+UBE2Q2 complex activates RNF6 [SIGNOR; PMID 34199813]
UBC+UBE2R2 complex activates RNF6 [SIGNOR; PMID 34199813]
UBC+UBE2S complex activates RNF6 [SIGNOR; PMID 34199813]
UBC+UBE2T complex activates RNF6 [SIGNOR; PMID 34199813]
UBC+UBE2U complex activates RNF6 [SIGNOR; PMID 34199813]
UBC+UBE2V1 complex activates RNF6 [SIGNOR; PMID 34199813]
UBC+UBE2V2 complex activates RNF6 [SIGNOR; PMID 34199813]
UBC+UBE2W complex activates RNF6 [SIGNOR; PMID 34199813]
UBC+UBE2Z complex activates RNF6 [SIGNOR; PMID 34199813]
PBX1 (Pre-B-cell leukemia transcription factor 1) induces transcription of RNF6 [Pavlidis2021; PMID 26971355]
PKNOX1 (Homeobox protein PKNOX1) induces transcription of RNF6 [Pavlidis2021; PMID 26971355]

Intercellular roles and location: intracellular
NetPath pathways: Androgen receptor (AR)